# Cuevavirus envelope glycoprotein 2
KEGG ortholog K24533
Symbol: GP2
